EC 3.5.1.60: N-(long-chain-acyl)ethanolamine deacylase

Reaction catalysed:
- an N-(long-chain fatty acyl)ethanolamine + H2O = a long-chain fatty acid + ethanolamine
Other names: N-acylethanolamine amidohydrolase
Comments:
- This lysosomal enzyme acts best on palmitoyl ethanolamide, with lower activity on other N-(long-chain-acyl)ethanolamines.
- It is only active at acidic pH.
- Unlike EC 3.5.1.99 it does not act on primary amides such as oleamide, and has only a marginal activity with anandamide.
- The enzyme is translated as an inactive proenzyme, followed by autocatalytic cleavage into two subunits that reassociate to form an active heterodimeric complex.
Class: Hydrolases (EC 3.-.-.-) > Acting on carbon-nitrogen bonds, other than peptide bonds (EC 3.5.-.-) > In linear amides (EC 3.5.1.-)
Rhea reactions: an N-(long-chain fatty acyl)ethanolamine + H2O = a long-chain fatty acid + ethanolamine (RHEA:17505)
Pathways recorded on its proteins:
- Lipid metabolism; fatty acid metabolism (6)

Swiss-Prot proteins (6 in 6 organisms):
- Caenorhabditis elegans: Y55D5A.3 (Q9GUI1)
- Cavia porcellus (Guinea pig): NAAA (H0VCJ6)
- Homo sapiens (Human): NAAA (Q02083)
- Mus musculus (Mouse): Naaa (Q9D7V9)
- Oryctolagus cuniculus (Rabbit): NAAA (G1T7U7)
- Rattus norvegicus (Rat): Naaa (Q5KTC7)
